Integrin beta-7 (gene ITGB7, UniProt P26010, HMDBP07742, locus 12q13.13); also called Gut homing receptor beta subunit

Organism: Homo sapiens
Location: Membrane; Single-pass type I membrane protein
General function: Involved in receptor activity
Specific function: Integrin alpha-4/beta-7 (Peyer patches-specific homing receptor LPAM-1) is an adhesion molecule that mediates lymphocyte migration and homing to gut-associated lymphoid tissue (GALT). Integrin alpha-4/beta-7 interacts with the cell surface adhesion molecules MADCAM1 which is normally expressed by the vascular endothelium of the gastrointestinal tract. Interacts also with VCAM1 and fibronectin, an extracellular matrix component. It recognizes one or more domains within the alternatively spliced CS-1 region of fibronectin. Interactions involves the tripeptide L-D-T in MADCAM1, and L-D-V in fibronectin. Binds to HIV-1 gp120, thereby allowing the virus to enter GALT, which is thought to be the major trigger of AIDS disease. Interaction would involve a tripeptide L-D-I in HIV-1 gp120. Integrin alpha-E/beta-7 (HML-1) is a receptor for E-cadherin
Domains: EGF_2 (PF07974), Integrin_b_cyt (PF08725), Integrin_B_tail (PF07965), Integrin_beta (PF00362)

Associated metabolites:
Calcium; Magnesium; Tripeptide

Gene Ontology:
Component: integrin complex; receptor complex; macromolecular complex; protein complex
Function: receptor activity; signal transducer activity; molecular transducer activity; binding
Process: signaling; signaling pathway; cell surface receptor linked signaling pathway; cell adhesion; cellular process; integrin-mediated signaling pathway; cell-substrate adhesion; cell-matrix adhesion

References:
PMID 15489334, PMID 2083230, PMID 1777426, PMID 2040616, PMID 1382574, PMID 1542691, PMID 1750505, PMID 10837471, PMID 12297042, PMID 18264102, PMID 16455489